Organism: Oryza sativa subsp. indica (Rice)

Sub-pathway: sucrose from D-fructose 6-phosphate and UDP-alpha-D-glucose
Step 1 of 2: Probable sucrose-phosphate synthase 1, gene SPS1, UniProt A2WYE9, EC 2.4.1.14
  beta-D-fructose 6-phosphate + UDP-alpha-D-glucose = sucrose 6(F)-phosphate + UDP + H(+) [RHEA:22172]
  Regulation: Activity is regulated by phosphorylation and moderated by concentration of metabolites and light.

Pathway: sucrose biosynthesis (glycan biosynthesis) in Oryza sativa subsp. indica (Rice).
